Relations of Homo sapiens KIF25 in Comparative Toxicogenomics Database, through Pathway Commons

KIF25 is affected by 4,4'-sulfonyldiphenol [PMID 31601247]; Aflatoxin B2 alpha [PMID 30157460]; Arsenic [PMID 21291286]; S-(1,2-dichlorovinyl)-L-cysteine [PMID 35811015]; aflatoxin B1 [PMID 30157460]; benzo[a]pyrene [PMID 27901495, 30157460]; benzo[e]pyrene [PMID 30157460]; ethylparaben [PMID 37690743]; fulvestrant [PMID 31601247]; lipopolysaccharide [PMID 35811015]; methapyrilene [PMID 30157460]; silicon dioxide [PMID 25895662]; valproic acid [PMID 29154799].